Reaction: H2O + 4-Methylumbelliferyl-beta-D-glucoside <-> beta-D-Glucose + 4-Methylumbelliferone (SABIO-RK)
MetaNetX Reaction: MNXR130991

Arabidopsis thaliana: beta-glucosidase (EC 3.2.1.21), BGLU46 (O80690). Source: Arabidopsis thaliana beta-Glucosidases BGLU45 and BGLU46 hydrolyse monolignol glucosides (PMID 16814332).
  4-Methylumbelliferyl-beta-D-glucoside + H2O => beta-D-Glucose + 4-Methylumbelliferone; tissue shoot
Homo sapiens: beta-glucosidase (EC 3.2.1.21), GBA3 (Q9H227). Source: Cloning and characterization of human liver cytosolic β-glycosidase (PMID 11389701).
  4-Methylumbelliferyl-beta-D-glucoside + H2O => 4-Methylumbelliferone + beta-D-Glucose; tissue liver; rate law Michaelis-Menten; recombinant; pH 5.5, 37 °C; Km(4-Methylumbelliferyl-beta-D-glucoside) 4e-05 M, concentration(4-Methylumbelliferyl-beta-D-glucoside) 0 to 0.001 M
Homo sapiens: beta-glucosidase (EC 3.2.1.21), GBA3 (Q9H227). Source: Klotho-related protein is a novel cytosolic neutral beta-glycosylceramidase (PMID 17595169).
  4-Methylumbelliferyl-beta-D-glucoside + H2O => 4-Methylumbelliferone + beta-D-Glucose; rate law Michaelis-Menten; recombinant; pH 6, 37 °C; Km(4-Methylumbelliferyl-beta-D-glucoside) 4.928e-05 ± 5.04e-06 M, kcat/Km(4-Methylumbelliferyl-beta-D-glucoside) 2.517e+04 ± 3500 M^-1 s^-1, kcat 1.229 ± 0.07533 s^-1, concentration(unknown compound) 0.005 mg/ml
Homo sapiens: beta-glucosidase (EC 3.2.1.21), GBA3 (Q9H227). Source: Purification and characterization of a cytosolic broad specificity beta-glucosidase from human liver (PMID 6796580).
  H2O + 4-Methylumbelliferyl-beta-D-glucoside => beta-D-Glucose + 4-Methylumbelliferone; tissue liver; rate law Michaelis-Menten; pH 5.5, 37 °C; concentration(4-Methylumbelliferyl-beta-D-glucoside) 1.25e-05 to 0.0025 M, Vmax 4.778e-05 mol s^-1 g^-1, Km(4-Methylumbelliferyl-beta-D-glucoside) 6.2e-05 M
  H2O + 4-Methylumbelliferyl-beta-D-glucoside => beta-D-Glucose + 4-Methylumbelliferone; tissue liver; rate law Michaelis-Menten; pH 5.5, 37 °C; concentration(4-Methylumbelliferyl-beta-D-glucoside) 1.25e-05 to 0.0025 M, Km(4-Methylumbelliferyl-beta-D-glucoside) 7.2e-05 M
  H2O + 4-Methylumbelliferyl-beta-D-glucoside => 4-Methylumbelliferone + beta-D-Glucose; tissue liver; inhibited by D-Gluconoylhydrazide; rate law Noncompetitive inhibition; pH 5.5, 37 °C; Ki(D-Gluconoylhydrazide) 0.00031 M, concentration(unknown compound) 0.12 to 0.54 mg/ml
Homo sapiens: beta-galactosidase (EC 3.2.1.23), GLB1 (P16278). Source: Turnover of beta-galactosidase in fibroblasts from patients with genetically different types of beta-galactosidase deficiency (PMID 6800355).
  4-Methylumbelliferyl-beta-D-glucoside + H2O => 4-Methylumbelliferone + beta-D-Glucose; tissue fibroblast
  H2O + 4-Methylumbelliferyl-beta-D-glucoside => beta-D-Glucose + 4-Methylumbelliferone; tissue fibroblast
  H2O + 4-Methylumbelliferyl-beta-D-glucoside => 4-Methylumbelliferone + beta-D-Glucose; tissue fibroblast
Homo sapiens: glucosylceramidase (EC 3.2.1.45), GBA2 (Q9HCG7). Source: Purification and characterization of a microsomal bile acid beta-glucosidase from human liver (PMID 9111029).
  H2O + 4-Methylumbelliferyl-beta-D-glucoside => 4-Methylumbelliferone + beta-D-Glucose; tissue liver; rate law Michaelis-Menten; pH 5, 37 °C; concentration(4-Methylumbelliferyl-beta-D-glucoside) 4e-05 to 0.0004 M, Km(4-Methylumbelliferyl-beta-D-glucoside) 0.00021 ± 1.2e-05 M, Vmax 0.0007833 mol s^-1 g^-1, kcat 78.33 s^-1, kcat/Km(4-Methylumbelliferyl-beta-D-glucoside) 3.667e+05 M^-1 s^-1
Oryza sativa: beta-glucosidase (EC 3.2.1.21), BGLU7 (Q75I93). Source: Beta-glucosidase, exo-beta-glucanase and pyridoxine transglucosylase activities of rice BGlu1 (PMID 14692878).
  4-Methylumbelliferyl-beta-D-glucoside + H2O => beta-D-Glucose + 4-Methylumbelliferone; rate law Michaelis-Menten; recombinant; pH 5, 30 °C; kcat/Km(4-Methylumbelliferyl-beta-D-glucoside) 1.798e+04 ± 900 M^-1 s^-1, kcat 5.01 ± 0.23 s^-1, Km(4-Methylumbelliferyl-beta-D-glucoside) 0.00028 ± 2e-05 M
Zea mays: beta-glucosidase (EC 3.2.1.21), GLU1 (P49235). Source: Insights into the functional architecture of the catalytic center of a maize beta-glucosidase Zm-p60.1 (PMID 11706179).
  H2O + 4-Methylumbelliferyl-beta-D-glucoside => beta-D-Glucose + 4-Methylumbelliferone; tissue coleoptile; recombinant; pH 5.5, 25 °C; Km(4-Methylumbelliferyl-beta-D-glucoside) 0.00014 ± 4e-05 M, kcat 140.5 ± 3.7 s^-1
  H2O + 4-Methylumbelliferyl-beta-D-glucoside => beta-D-Glucose + 4-Methylumbelliferone; tissue coleoptile
  4-Methylumbelliferyl-beta-D-glucoside + H2O => 4-Methylumbelliferone + beta-D-Glucose; tissue coleoptile
  H2O + 4-Methylumbelliferyl-beta-D-glucoside => 4-Methylumbelliferone + beta-D-Glucose; tissue coleoptile
Zea mays: beta-glucosidase (EC 3.2.1.21), GLU1 (P49235). Source: Mutational and structural analysis of aglycone specificity in maize and sorghum beta-glucosidases (PMID 12684498).
  4-Methylumbelliferyl-beta-D-glucoside + H2O => beta-D-Glucose + 4-Methylumbelliferone; recombinant; pH 5.8, 37 °C; concentration(4-Methylumbelliferyl-beta-D-glucoside) 3.9e-05 to 0.0025 M, kcat 30.3 ± 2.4 s^-1, Km(4-Methylumbelliferyl-beta-D-glucoside) 0.00037 ± 3e-05 M
  H2O + 4-Methylumbelliferyl-beta-D-glucoside => beta-D-Glucose + 4-Methylumbelliferone
  4-Methylumbelliferyl-beta-D-glucoside + H2O => 4-Methylumbelliferone + beta-D-Glucose
  H2O + 4-Methylumbelliferyl-beta-D-glucoside => 4-Methylumbelliferone + beta-D-Glucose
  4-Methylumbelliferyl-beta-D-glucoside + H2O => beta-D-Glucose + 4-Methylumbelliferone